Guanine10-in-tRNA (cpd27196) in ModelSEED biochemistry

formula C10H11N5O11P2R2, charge -2; SMILES *OP(=O)([O-])OC[C@H]1O[C@@H](n2cnc3c(=O)[nH]c(N)nc32)[C@H](O)[C@@H]1OP(=O)([O-])O*

Synonyms: a guanine10 in tRNA

MetaCyc Guanine10-in-tRNA

Consumed in:
- S-Adenosyl-L-methionine + Guanine10-in-tRNA <=> S-Adenosyl-homocysteine + H+ + tRNA-Containing-N2-Methylguanine-10 (rxn22829, EC 2.1.1.214)
- 2 S-Adenosyl-L-methionine + Guanine10-in-tRNA <=> 2 S-Adenosyl-homocysteine + 2 H+ + tRNA-Containing-N2-dimethylguanine-10 (rxn22832, EC 2.1.1.213)